Organism: Homo sapiens
Source: PhosphoSitePlus regulatory sites

Modified sites with a known effect (4):
- Y22 phosphorylation: GVLPSHYyESFLEKK | domain PH | process: transcription, altered | PMID 12540842
- Y250 phosphorylation: PFLLDEDyEKVLGYV | function: phosphorylation | process: signaling pathway regulation; transcription, altered | note: induces phosphorylation of ZAP-70, PLC-g1, ERK, and p38 thus inducing the TCR-proximal signaling pathway | PMID 12540842; 35725273
- Y310 phosphorylation: LPNQEENyVTPIGDG | process: transcription, altered | PMID 12540842
- Y322 phosphorylation: GDGPAVDyENQDVAS | function: molecular association, regulation | process: transcription, altered | protein binding: STAT3 (induced) | PMID 12540842

Protein: STAP2 (signal transducing adaptor family member 2)
Protein type: Adaptor/scaffold
UniProt: Q9UGK3
